CTP biosynthesis via salvage pathway in Streptococcus pneumoniae (strain Hungary19A-6)

Class: Pyrimidine metabolism

Sub-pathway: CTP from cytidine
Step 1 of 3: Uridine kinase, gene udk (SPH_1326), UniProt B1IC10, EC 2.7.1.48
  uridine + ATP = UMP + ADP + H(+) [RHEA:16825]
  cytidine + ATP = CMP + ADP + H(+) [RHEA:24674]
  Location: Cytoplasm
  Evidence for the pathway: by sequence model
